Phosphatidylethanolamine biosynthesis in Francisella tularensis subsp. mediasiatica (strain FSC147)

Class: Phospholipid metabolism

Sub-pathway: phosphatidylethanolamine from CDP-diacylglycerol
Step 2 of 2: Phosphatidylserine decarboxylase proenzyme, gene psd (FTM_0539), UniProt B2SFB2, EC 4.1.1.65
  a 1,2-diacyl-sn-glycero-3-phospho-L-serine + H(+) = a 1,2-diacyl-sn-glycero-3-phosphoethanolamine + CO2 [RHEA:20828]
  Cofactors: pyruvate
  Location: Cell membrane; Peripheral membrane protein
  Function: Catalyzes the formation of phosphatidylethanolamine (PtdEtn) from phosphatidylserine (PtdSer).
  Evidence for the pathway: by sequence model
